MNXR194096: reaction in the MetaNetX namespace

Reaction: 2 (M)-viriditoxin (MNXM1108602) + 2 H2O (WATER) = O2 (MNXM735438) + 4 semiviriditoxin (MNXM748195)
Mass and charge balanced.
Compounds:
- (M)-viriditoxin (MNXM1108602; chebi:146007), C34H30O14, charge 0, SMILES COC(=O)C[C@@H]1CC2=CC3=C(C4=C5C=C6C[C@@H](CC(=O)OC)OC(=O)C6=C(O)C5=C(O)C=C4OC)C(OC)=CC(O)=C3C(O)=C2C(=O)O1
- H2O (WATER; mnx:WATER), H2O, charge 0, SMILES [H]O[H]
- O2 (MNXM735438; chebi:15379), O2, charge 0, SMILES O=O
- semiviriditoxin (MNXM748195; chebi:146008), C17H16O7, charge 0, SMILES COC(=O)C[C@@H]1CC2=CC3=CC(OC)=CC(O)=C3C(O)=C2C(=O)O1

The same reaction in each source database:
- Rhea 62884: 4 semiviriditoxin + O2 = 2 (M)-viriditoxin + 2 H2O
